CK2 group
Gallus gallus, Phospho.ELM

Substrates and sites (3):
- MYB (MYB proto-oncogene, transcription factor): S11 MARRPRHSIYSSDDDEEDVEM; S12 ARRPRHSIYSSDDDEEDVEMY; PMID 1956339
- MYL9 (myosin, light chain 9, regulatory): T135 ELLTTMGDRFTDEEVDEMYRE; PMID 1956339
- THRA (thyroid hormone receptor alpha): S12 EQKPSTLDPLSEPEDTRWLDG; PMID 2552374
